Identification of Cross-Pathway Connections via Protein-Protein Interactions Linked to Altered States of Metabolic Enzymes in Cervical Cancer
Identification of Cross-Pathway Connections via Protein-Protein Interactions Linked to Altered States of Metabolic Enzymes in Cervical Cancer. Krishna Kumar, et al. Front Med (Lausanne). 2021;8:736495. PMC8591138, F6

Signaling pathway proteins, transcription factor, and miR cross-connecting paths/links to metabolic enzymes in cervical cancer. Six metabolic enzymes (A–F) are commonly linked to signaling proteins, transcription factors, and miR. Two metabolic enzymes, EZH2 and AKR1C2 (B,D), are connected to deregulated metabolites in cervical cancer. Terminal signaling pathway proteins, transcription factors, and miRNAs, metabolic enzymes are colored in purple, green, red, and blue. Protein-protein interactors are colored in orange. Gene regulatory edges are represented as black arrows and protein-protein interactions are represented by orange edges. Nodes with an asterisk (*) are key or effector nodes in the significant paths/network.

Text mining of the figure suggests these Homo sapiens genes: MIS12, RICTOR, AURKA, CDKN2C, BUB3, GSK3B, CDC20, PDK1, FLNA, MDM4, BCL2L1, TBK1, CDK4, CDC6, MCM3, MTOR, CCNA2, BID, TLR3, TRAF2, TAB2, TP53, TNF, PER1, FZR1, FKBP1A, DNM3, MPO, BUD31, PLAUR, NASP, FUS, RBBP4, HSPA4, VTN, SERPINE1, CREBBP, NONO, RFC4, PROX2, CAPG, USP5, RFC3, PARK7, MIF, TXNDC17, ZRANB2, LUC7L3, TYMS
Text mining of the figure suggests these Mus musculus genes: Mis12, Rictor, Aurka, Cdkn2c, Bub3, Gsk3b, Cdc20, Pdk1, Flna, Mdm4, Bcl2l1, Tbk1, Cdk4, Cdc6, Mcm3, Mtor, Ccna2, Bid, Tlr3, Traf2, Tab2, Tnf, Per1, Fzr1, Fkbp1a, Dnm3, Mpo, Bud31, Plaur, Nasp, Fus, Rbbp4, Hspa4, Vtn, Serpine1, Crebbp, Nono, Rfc4, Prox2, Capg, Usp5, Rfc3, Park7, Mif, Txndc17, Zranb2, Luc7l3, Tyms
